Candidate Homo sapiens genes, from OCR of the figure and alias matching: QDPR, TLX2, TRDN, TALDO1, LRSAM1, TAAR1, HRC, TEC, ACTA1, ACTA2, ACTB, ACTC1, ACTG1, ACTG2, TH, CASQ2, TNNT1, ATP2A1, ATP2A2, ATP2A3, TLR1, TNC, TNNC1, ATP8A2, SLC9C1

Caption: Figure modified from KEGG graphs rendered by Pathview. A) Differential expression in female tumor mice compared to female controls. B) Differential expression in male tumor mice compared to male controls.
Paper: Sexual Dimorphism of Skeletal Muscle in a Mouse Model of Breast Cancer: A Functional and Molecular Analysis. Lauren E. Rentz, et al. bioRxiv. 2023 Jun 9:2023.06.07.544049. PMC10288531, F2A
Pathway figure: Differential Pathway Expression of Cardiac Muscle Contraction Pathway
